BglR regulon
Shewanella denitrificans OS217, RegPrecise 3

Biological process: Beta-glucosides utilization
Effector: Beta-glucoside
Regulator family: LacI
Regulator locus tag: Sden_2609
Regulog: BglR - Shewanellaceae
Regulator type: Transcription factor
Regulation mode: repressor
Size: 7 genes in 3 operons
Method: comparative genomics reconstruction; positions are relative to the first gene's start codon

Regulated operons:
- bglA1-bglT-bglR. Site: AATGTAAGCGCTTTCATT at -177 (score 6.9). Genes: bglA1 (Sden_2607): Cytoplasmic beta-glucosidase (EC 3.2.1.21); bglT (Sden_2608): Predicted beta-glucoside transporter, GPH family; bglR (Sden_2609): Transcriptional regulator of beta-glucosides utilization, LacI family.
- glcP-bglA2-lamA. Site: AATGAAAGCGCTTACATT at -195 (score 6.9). Genes: glcP (Sden_2606): Predicted glucose transporter in beta-glucoside utilization gene cluster; bglA2 (Sden_2605): Periplasmic beta-glucosidase (EC 3.2.1.21); lamA (Sden_2604): Beta-glucanase precursor (EC 3.2.1.73).
- Sden_2610. Sites: AAAGAAAGCGCTTACATT at -304 (score 6.3); TATGTAAGCGCTTACATT at -143 (score 6.8). Genes: Sden_2610: Predicted beta-glucoside specific TonB-dependent outer membrane receptor.
